Organism: Homo sapiens
Category: Metabolite Pathway / Drug Action

## Description
Triprolidine is a first-generation ethanolamine H1-antihistamine. H1-antihistamines interfere with the agonist action of histamine at the H1 receptor and are administered to attenuate inflammatory process in order to treat conditions such as allergic rhinitis, allergic conjunctivitis, and urticaria. Reducing the activity of the NF-κB immune response transcription factor through the phospholipase C and the phosphatidylinositol (PIP2) signalling pathways also decreases antigen presentation and the expression of pro-inflammatory cytokines, cell adhesion molecules, and chemotactic factors. Furthermore, lowering calcium ion concentration leads to increased mast cell stability which reduces further histamine release. First-generation antihistamines readily cross the blood-brain barrier and cause sedation and other adverse central nervous system (CNS) effects (e.g. nervousness and insomnia). Second-generation antihistamines are more selective for H1-receptors of the peripheral nervous system (PNS) and do not cross the blood-brain barrier. Consequently, these newer drugs elicit fewer adverse drug reactions.

## Proteins
Nuclear factor NF-kappa-B p105 subunit (NFKB1, P19838); Inositol 1,4,5-trisphosphate receptor type 1 (ITPR1, Q14643); Protein kinase C alpha type (PRKCA, P17252); Voltage-dependent P/Q-type calcium channel subunit alpha-1A (CACNA1A, O00555); Voltage-dependent L-type calcium channel subunit beta-1 (CACNB1, Q02641); Voltage-dependent calcium channel subunit alpha-2/delta-2 (CACNA2D2, Q9NY47); Histamine H1 receptor (HRH1, P35367); Phospholipase

## Genes in the diagram
PRKCB, GNAQ, PLCB1

## Compounds and other labels in the diagram
Antigen; Calcium; diacylglycerol; Histamine; Inhibition; Inositol 1,4,5-trisphosphate; Phosphatidylinositol 4,5-bisphosphate; Protein; Triprolidine

## References
PMID 22035879, PMID 7913608, PMID 2174351, PMID 29126136, PMID 11118617, PMID 10760467, PMID 9628581, PMID 7945203, PMID 7852357, PMID 7500840, PMID 11176968, PMID 10049321, PMID 8898206, PMID 1385409, PMID 1309651, PMID 7916667, PMID 9880589, PMID 10766861, PMID 10762351

Pathway: Triprolidine H1-Antihistamine Immune Response Action Pathway (SMP0175074, PW176761)